Hydrogen sulfide biosynthesis in Trichormus variabilis (strain ATCC 29413 / PCC 7937) (Anabaena variabilis)

Class: Sulfur metabolism

Sub-pathway: sulfite from sulfate
Step 1 of 3: Sulfate adenylyltransferase, gene sat (Ava_2382), UniProt Q3MAI6, EC 2.7.7.4
  sulfate + ATP + H(+) = adenosine 5'-phosphosulfate + diphosphate [RHEA:18133]
  Evidence for the pathway: by sequence model
